L-threonine degradation via oxydo-reductase pathway in Pyrococcus abyssi (strain GE5 / Orsay)

Class: Amino-acid degradation

Sub-pathway: glycine from L-threonine
Step 1 of 2: L-threonine 3-dehydrogenase, gene tdh (PYRAB13870), UniProt Q9UYX0, EC 1.1.1.103
  L-threonine + NAD(+) = (2S)-2-amino-3-oxobutanoate + NADH + H(+) [RHEA:13161]
  Cofactors: Zn(2+)
  Location: Cytoplasm
  Evidence for the pathway: by sequence model
